Reaction: H2O + O2 + N-Methyl-1,3-Diaminopropane <-> NH3 + H2O2 + 3-Methylaminopropion aldehyde (SABIO-RK)

Nicotiana tabacum: primary-amine oxidase (EC 1.4.3.21), MPO1 (A4GZ88). Source: Molecular cloning of N-methylputrescine oxidase from tobacco (PMID 17283012).
  O2 + H2O + N-Methyl-1,3-Diaminopropane => NH3 + 3-Methylaminopropion aldehyde + H2O2; tissue root; recombinant; pH 7.4, 37 °C; Vmax 1.27e-06 ± 1.31e-07 katal g^-1, Km(N-Methyl-1,3-Diaminopropane) 9.6e-05 ± 2.3e-05 M, concentration(N-Methyl-1,3-Diaminopropane) 0 to 0.002 M